Rnf2 (ring finger protein 2)
Mus musculus, UbiBrowser, known E3 ligase substrates

E3 family: RING

Substrates (3):
- H2ab1 (H2A.B variant histone 1): PMID 31403616
- Rnf2 (ring finger protein 2): PMID 22199232
- Rybp (RING1 and YY1 binding protein): PMID 22199232
